# Sulfotransferase 1
Organism: Homo sapiens
Source: UniProt family, family

Members (32):
1. CHST1, CHST15, CHST2, CHST3, CHST4, CHST5, CHST6, CHST7, HS3ST1, HS3ST2, HS3ST3A1, HS3ST3B1, HS3ST4, HS3ST5, HS3ST6, NDST1, NDST2, NDST3, NDST4, SULT1A1, SULT1A2, SULT1A3, SULT1A4, SULT1B1, SULT1C2, SULT1C3, SULT1C4, SULT1E1, SULT2A1, SULT2B1, SULT4A1, SULT6B1